AT5G57300, 2-methoxy-6-polyprenyl-1,4-benzoquinol methylase (Arabidopsis thaliana)
============================================================

Lipid-related gene in the LIPID MAPS Proteome Database (LMP009672). Gene ID 835835. UniProt Q9LVC8.

Synonyms: MJB24.11; MJB24_11
Alternate names: 2-methoxy-6-polyprenyl-1,4-benzoquinol methylase
EC Number: 2.1.1.201
Catalytic Activity: S-adenosyl-L-methionine + 2-methoxy-6-all- trans-polyprenyl-1,4-benzoquinol = S-adenosyl-L-homocysteine + 6- methoxy-3-methyl-2-all-trans-polyprenyl-1,4-benzoquinol.
Function: Methyltransferase required for the conversion of 2- polyprenyl-6-methoxy-1,4-benzoquinol (DDMQH2) to 2-polyprenyl-3- methyl-6-methoxy-1,4-benzoquinol (DMQH2). {ECO:0000250}.
Pathway: Cofactor biosynthesis; ubiquinone biosynthesis.
Similarity: Belongs to the class I-like SAM-binding methyltransferase superfamily. UbiE family. {ECO:0000305}.
Subcellular Location: Mitochondrion {ECO:0000305}.
KEGG pathways: Biosynthesis of secondary metabolites; Metabolic pathways; Ubiquinone and other terpenoid-quinone biosynthesis
Reactome pathways: Ubiquinol biosynthesis
GO function: methyltransferase activity (IEA)
GO process: ubiquinone biosynthetic process (IEA)
GO component: mitochondrion (IDA)
Domains: S-adenosyl-L-methionine-dependent methyltransferase; UbiE/COQ5 methyltransferase; UbiE/COQ5 methyltransferase, conserved site